ITGAX (integrin, alpha X (complement component 3 receptor 4 subunit))
Signalling relations curated in SPIKE. Organism: Homo sapiens.

Interacts with: LTBR [PMID 14681455]; FCER2 (IP) [PMID 16189514]